MNXR173195: xylitol:NADP+ oxidoreductase

Reaction: H(+) (MNXM1) + beta-D-xylose (MNXM5071) + NADPH (MNXM738702) = NADP(+) (MNXM5) + xylitol (MNXM737068)
Mass and charge balanced.
Compounds:
- H(+) (MNXM1; mnx:PROTON), H, charge 1, SMILES [H+]
- beta-D-xylose (MNXM5071; chebi:28161), C5H10O5, charge 0, SMILES O[C@@H]1[C@@H](O)[C@H](O)OC[C@H]1O
- NADPH (MNXM738702; chebi:57783), C21H26N7O17P3, charge -4, SMILES NC(=O)C1=CN([C@@H]2O[C@H](COP(=O)([O-])OP(=O)([O-])OC[C@H]3O[C@@H](N4C=NC5=C4N=CN=C5N)[C@H](OP(=O)([O-])[O-])[C@@H]3O)[C@@H](O)[C@H]2O)C=CC1
- NADP(+) (MNXM5; chebi:58349), C21H25N7O17P3, charge -3, SMILES NC(=O)C1=CC=C[N+]([C@@H]2O[C@H](COP(=O)([O-])OP(=O)([O-])OC[C@H]3O[C@@H](N4C=NC5=C4N=CN=C5N)[C@H](OP(=O)([O-])[O-])[C@@H]3O)[C@@H](O)[C@H]2O)=C1
- xylitol (MNXM737068; chebi:17151), C5H12O5, charge 0, SMILES OC[C@@H](O)[C@H](O)[C@@H](O)CO
EC numbers: 1.1.1.21 (aldose reductase); 1.1.1.307 (D-xylose reductase [NAD(P)H])

The same reaction in each source database:
- ModelSEED rxn15190 (xylitol:NADP+ oxidoreductase; D-xylose reductase; NAD(P)H-dependent xylose reductase; R01431; XylR; XyrA; dsXR; dual specific xylose reductase; monospecific xylose reductase; msXR; xylitol:NAD(P)+ oxidoreductase; xylose reductase): NADP + Xylitol = NADPH + H+ + beta-D-Xylose
